4-hydroxy-3-methylbut-2-enyl diphosphate reductase (ispH, UniProt P62623)

Organism: Escherichia coli K-12
Cofactors: [4Fe-4S] cluster
EC: 1.17.1.2

Reactions it takes part in:
1-hydroxy-2-methyl-2-(E)-butenyl 4-diphosphate reductase => 4-hydroxy-3-methylbut-2-enyl diphosphate reductase

Function:
Involved in isopentenyl diphosphate biosynthetic process, mevalonate-independent pathway. Converts 1-hydroxy-2-methyl-2-(E)-butenyl 4-diphosphate into isopentenyl diphosphate (IPP) and dimethylallyl diphosphate (DMAPP). Is also involved in penicillin tolerance and control of the stringent response. Seems to directly or indirectly interact with relA to maintain it in an inactive form during normal growth.